One subsystem of iCHOv1_DG44, a genome-scale metabolic model of Cricetulus griseus: 3 reactions and 4 genes.
The model file names no subsystems; reactions are grouped by the subsystem or pathway that their identifiers have in BiGG, VMH, KEGG or MetaCyc, so a group may be only a fragment of its pathway.

- Acetyl-CoA + ATP + Bicarbonate → ADP + H+ + Malonyl CoA + Phosphate in the cytosol. Acetyl-CoA carboxylase (EC 6.4.1.2), encoded by Acaca or Acacb or Acaca or (Acaca and Acacb) or (Acacb and Acaca).
- 2 Acetyl-CoA ⇌ Acetoacetyl-CoA + Coenzyme A in the cytosol. Acetyl-CoA C-acetyltransferase (EC 2.3.1.9), encoded by LOC100760000.
- Acyl carrier protein + Acetyl-CoA ⇌ Acetyl-ACP + Coenzyme A in the cytosol. Acetyl-CoA ACP transacylase (EC 2.3.1.180, 2.3.1.85, 2.3.1.86, 2.3.1.179, 2.3.1.-, 2.3.1.38, 2.3.1.41), encoded by Fasn.

Subsystem: Membrane Lipid Metabolism